Text mining of the figure suggests these Homo sapiens genes: FCGR2A, TNF, IL1B, IFNG, IFIH1, CARD9, NOD2, RIPK2, TNFAIP3, MEFV, ATG16L1, NOS2, NCF4, LACC1, LRRK2, AHR, MST1, RSPO3, RNF186, HGFAC, PTGER4, HNF4A, PLA2G4A, IL2RA, RASGRP1, PRDM1, BACH2, STAT4, PTPN22, CD28, OSM, TMEM258, SDF2L1, SMAD3, TAB2, OSMR, IL6ST, IRGM, RIPK1, KEAP1, IL23R, RORC, TYK2, GPR65, IL17RA, TRAF3IP2, CEBPB, NLRC4, NLRP7, IL18RAP

Caption: IBD risk genes listed at the bottom of each panel represent genetic vulnerabilities that perturb key pathways underlying intestinal homeostasis and drive inflammatory pathology in the gut mucosa (centre). a, Phagocytes have evolved numerous mechanisms to detect microorganisms and elicit effector responses that promote inflammation through cytokines and antimicrobicidal responses such as oxidative burst and xenophagy. b, Intestinal epithelial cells maintain barrier integrity through dynamic remodelling of junctional complexes. c, Coordinated interactions between dendritic cells, T cells and B cells facilitate the induction of antigen-specific immune responses and immunological memory directed against commensal microorganisms. d, Stromal cells—such as fibroblasts—are key mediators of tissue remodelling and healing that dynamically respond to inflammatory conditions. e, Cell-extrinsic and -intrinsic stressors associated with inflammation sensitize cells to death. The integrated stress response facilitates adaptation to these stressors by coordinating cellular responses to ER stress, oxidative stress, hypoxia, autophagy and cell death pathways. f, Intercellular communication among immune cells, stroma and epithelial cells is tightly controlled by elaborate cytokine networks. g, Microbe-sensing pathways that operate in the cytosol of host cells function to detect and respond to intracellular infection or exposure to bacterial toxins.Distinct inflammasome complexes mediate activation and secretion of IL-1β or IL-18 and elicit pyroptosis, a proinflammatory form of programmed cell death.
Paper: Pathway Paradigms Revealed from the Genetics of Inflammatory Bowel Disease. Daniel B. Graham, et al. Nature. ;578(7796):527-539. PMC7871366, F3
Pathway figure: Pathway paradigms highlighted by IBD genetics
